Pathway figure: Molecular mechanisms of arrhythmogenic cardiomyopathy
Paper: Molecular mechanisms of arrhythmogenic cardiomyopathy. Karyn M. Austin, et al. Nat Rev Cardiol. ;16(9):519-537. PMC6871180, F3
Candidate Homo sapiens genes, from OCR of the figure and alias matching: GSK3B, NF2, MST1, LATS1, LATS2

Caption: a | In the healthy cardiomyocyte, both desmosomes and adherens junctions in the area composita form strong intercellular connections with neighbouring cells. Likewise, both the gap junction, formed by connexin 43 (Cx43), and the sodium channel (Nav1.5) are appropriately positioned as a result of coordinated trafficking and membrane tethering. Catenin-β1 has a structural function in adherens junctions as well as a role in modifying transcriptional activity through activation of WNT-dependent gene expression. Cytoplasmic catenin-β1 is quickly degraded through proteosomal targeting by the destruction complex (DC), which contains glycogen synthase kinase 3β (GSK3β). The Hippo pathway is appropriately ‘off’, allowing for transcription of genes that promote cardiomyocyte survival, function (‘pro-myocyte’) and growth. Calcium flux is well regulated in the sarcoplasmic reticulum (SR) through functioning sarcoplasmic/endoplasmic reticulum calcium ATPase 2 (SERCA2), phospholamban and ryanodine receptor 2. b | In arrhythmogenic cardiomyopathy (ACM), multiple signalling pathways seem to be perturbed. (1) Disruption of the desmosomes and adherens junctions leads to increased mechanical stress on the cardiomyocyte. (2) Plakoglobin can dissociate from the desmosome, further destabilizing the intercalated disc and (3) inhibiting WNT-dependent gene transcription. (4) Activation of the Hippo pathway, potentially through neurofibromin 2 (NF2), results in inhibition of gene targets and promotes a pro-apoptotic and adipogenic phenotype. (5) Likewise, microRNAs can modulate both Hippo and WNT signalling. (6) Active Hippo signalling leads to phosphorylation of Yes-associated protein (YAP), which potentially associates with both plakoglobin and catenin-β1 at the plasma membrane, sequestering catenin-β1 and further inhibiting canonical WNT signalling. (7) Increased peroxisome proliferator-activated receptor-γ (PPARγ) expression has been associated with WNT inhibition, potentially through a direct relationship that promotes catenin-β1 degradation. (8) GSK3β translocates to the plasma membrane, although the relevance of this change in localization is uncertain. (9) Dysregulation of calcium handling in the SR is thought to contribute to arrhythmogenesis in a subset of patients. (10) Abnormal shuttling and tethering of both the sodium channel and gap junction components (Cx43) have been suspected to be involved in arrhythmogenesis. (ii) Increased pro-inflammatory and profibrotic cytokine production, including transforming grown factor-β1 (TGFβ1) and TGFβ3, is thought to contribute to the pathogenesis of ACM via canonical and non-canonical pathways. LATS, large tumour suppressor homologue; MST, mammalian STE20-like protein kinase; TEAD, transcriptional enhancer factor TEF.
